alpha-L-Fuc-(1->3)-alpha-D-GalNAc-PP-Und (cpd47465) in ModelSEED biochemistry

formula C69H113NO16P2, charge -2, mass 1274.596; SMILES CC(=O)N[C@H]1[C@@H](OP(=O)([O-])OP(=O)([O-])OC/C=C(/C)CC/C=C(/C)CC/C=C(/C)CC/C=C(/C)CC/C=C(/C)CC/C=C(/C)CC/C=C(/C)CC/C=C(/C)CC/C=C(\C)CC/C=C(\C)CCC=C(C)C)O[C@H](CO)[C@H](O)[C@@H]1O[C@@H]1O[C@@H](C)[C@@H](O)[C@@H](O)[C@@H]1O; InChIKey ORYXFVQODWYDMG-OQQHGAHCSA-L

Synonyms: alpha-L-fucopyranose-(1->3)-N-acetyl-alpha-D-galactosaminyl-diphospho-ditrans,octacis-undecaprenol

MetaCyc CPD-23880

Formed in:
- GDP-beta-L-fucose + N-Acetyl-alpha-D-galactosaminyl-diphospho-ditrans,octacis-undecaprenol <=> GDP + H+ + alpha-L-Fuc-(1->3)-alpha-D-GalNAc-PP-Und (rxn57289)
Consumed in:
- GDP-mannose + alpha-L-Fuc-(1->3)-alpha-D-GalNAc-PP-Und <=> GDP + H+ + alpha-D-Man-(1->3)-alpha-L-Fuc-(1->3)-alpha-D-GalNAc-PP-Und (rxn59021)